MNXR203676: reaction in the MetaNetX namespace

Reaction: L-erythro-biopterin (MNXM1363669) + hnu (MNXM517) + O2 (MNXM735438) = 2-amino-4-oxopteridine-6-carbaldehyde (MNXM723514) + H2O2 (MNXM732620) + acetaldehyde (MNXM75)
Not balanced or not checked.

The same reaction in each source database:
- Rhea 83011: L-erythro-biopterin + hnu + O2 = 2-amino-4-oxopteridine-6-carbaldehyde + acetaldehyde + H2O2
